oleate β-oxidation (reductase-dependent)

Organism: Saccharomyces cerevisiae S288C
Source: YeastCyc 27.5

Identifier: PWY-7307
Pathway class: Fatty Acid Degradation
Linked pathways: (3E,5Z)-tetradeca-3,5-dienoyl-CoA -> oleate β-oxidation (thioesterase-dependent); 2E)-tetradec-2-enoyl-CoA -> fatty acid β-oxidation (peroxisome)
Evidence: experimental
References: PMID 12697341, 8300563, 9417087, 10709656, 10381339, 10455114, 19830908, 1738316, 9268358

Summary:
Saccharomyces cerevisiae is able to grow on various carbon sources including fatty acids. Saturated fatty acids or fatty acids with trans-double bonds at even-numbered positions can be completely degraded in the β-oxidation cycle (fatty acid β-oxidation (peroxisome)). The β-oxidation of saturated fatty acids is a straightforward process which requires the participation of three enzymes, i.e. acyl-CoA oxidase (POX1), the multifunctional hydratase/dehydrogenase (FOX2) and the thiolase (POT1). At the end of the process stands a saturated fatty acid shortened by 2 carbon units (acetyl-CoA) which is further metabolized in the tricarboxylic acid cycle (see TCA cycle II (plants and fungi)) [PMID 12697341]. However, unsaturated fatty acids with cis- or trans-double bonds at odd-numbered positions or cis-double bonds at even-numbered positions entails the involvement of so-called auxiliary enzymes (see oleate β-oxidation (isomerase-dependent) and oleate β-oxidation (thioesterase-dependent)). 

By employing auxiliary enzymes in addition to the classic enzymes of fatty acid β-oxidation in peroxisomes of Saccharomyces cerevisiae alternative processing routes are opened up for unsaturated fatty acids which would otherwise form an metabolic block in the β-oxidative break-down [PMID 10709656]. The intermediate (3E,5Z)-tetradeca-3,5-dienoyl-CoA can take different metabolic directions (compare oleate β-oxidation (thioesterase-dependent)), one of which is forming (2E,4E)-tetradeca-2,4-dienoyl-CoA (this pathway) which is catalyzed by Δ3,5,Δ2,4-dienoyl-CoA isomerase (DCI1) [PMID 10381339, 10455114]. 

However, the debate about whether or not DCI1 encodes the dienoyl-CoA isomerase or what role the reductase-dependent pathway in the in vivo degradation of oleate plays is ongoing and further research is required to solve the matter [PMID 10455114, 19830908]. Unquestionable however is the existence and molecular function of the 2,4-dienoyl-CoA reductase which is encoded in Saccharomyces cerevisiae by the gene SPS19 [PMID 1738316, 9268358] catalyzing the NADPH-dependent conversion of 2,4-dienoyl-CoA's into 3-enoyl-CoA's. The latter compounds are substrates for the catalytic action of Δ3,Δ2-enoyl-CoA isomerase (ECI1) transforming 3-trans-enoyl-CoA's into 2-trans-enoyl-CoA's which in turn qualify as proper substrates for further metabolization in the β-oxidation cycle. Taken together the occurrence of SPS19 in yeast and its localization to the peroxisomes [PMID 9268358] is indicative for a functioning reductase-dependent pathway in this organism which has been found before as a minor pathway in mammals [PMID 8300563, 9417087].

Reactions in order:
1. (3E,5Z)-tetradeca-3,5-dienoyl-CoA <=> (2E,4E)-tetradeca-2,4-dienoyl-CoA (EC 5.3.3.21; RXN-14714)
   enzyme: Δ3,5-Δ2,4-dienoyl-CoA isomerase, encoded by DCI1 (YOR180C); evidence: experimental, PMID 10381339, 10455114, 19830908, 10639339, 11302517
2. (2E,4E)-tetradeca-2,4-dienoyl-CoA + NADPH + H+ => (3E)-tetradec-3-enoyl-CoA + NADP+ (EC 1.3.1.124; RXN-14715)
   enzyme: 2,4-dienoyl-CoA reductase, encoded by SPS19 (YNL202W); evidence: experimental, PMID 9268358, 1738316, 9427398
3. (3E)-tetradec-3-enoyl-CoA <=> 2E)-tetradec-2-enoyl-CoA (EC 5.3.3.8; RXN-14716)
   enzyme: putative dodecenoyl-CoA isomerase, encoded by DCI1 (YOR180C)
   enzyme: Δ3-Δ2-enoyl-CoA isomerase, encoded by ECI1 (YLR284C); evidence: experimental, PMID 9837886, 9813046, 11302517, 11399063, 14741345

Genes (3): DCI1, SPS19, ECI1
